Pathway figure: Model of the signaling pathways regulating the virulence and differentiation of C
Paper: Adenylyl Cyclase-Associated Protein Aca1 Regulates Virulence and Differentiation of Cryptococcus neoformans via the Cyclic AMP-Protein Kinase A Cascade . Yong-Sun Bahn, et al. Eukaryot Cell. 2004 Dec;3(6):1476-1491. PMC539029, F9
Possible Homo sapiens genes, matched automatically to the figure's text: TPK1, CMKLR2, CGA, SNORA1, TMEM54, CACUL1, STK24, PKLR, PRKAR1A, PROKR1

Caption: Model of the signaling pathways regulating the virulence and differentiation of C. neoformans. Both the MAPK and the cAMP-signaling pathways control mating. The MAPK pathway mediates pheromone-responsive mating signals through the seven transmembrane pheromone receptors Ste3α/a, the Gβ subunit Gpb1, the p20-activated protein kinase Ste20α/a, the MAPK kinase kinase Ste11α/a, the MAPK kinase Ste7, and the MAPK Cpk1. Ras1 appears to transmit mating signals through Gpb1 and downstream MAPK components. In contrast, nutritional starvation signals are transduced via the Gα subunit Gpa1, the adenylyl cyclase Cac1, cAMP, and the catalytic subunits Pka1/2 and regulatory subunit Pkr1 of PKA. Aca1 appears to activate the Cac1-cAMP pathway independent of Gpa1. Solid lines or arrows indicate the major paths of signal flow and dashed arrows represent less significant events.
